Relations of Homo sapiens CASC21 in Comparative Toxicogenomics Database, through Pathway Commons

CASC21 is affected by Lactic Acid [PMID 30851411].